Pathway figure: Analysis of Ensifer aridi Mutants Affecting Regulation of Methionine, Trehalose, and Inositol Metabolisms Suggests a Role in Stress Adaptation and Symbiosis Development
Paper: Analysis of Ensifer aridi Mutants Affecting Regulation of Methionine, Trehalose, and Inositol Metabolisms Suggests a Role in Stress Adaptation and Symbiosis Development. Meryem Belfquih, et al. Microorganisms. 2022 Feb;10(2):298. PMC8877191, F3

Caption: Metabolism of trehalose. Ensifer aridi predicted encoding genes (PEGs) involved in the metabolism and transport of trehalose are shown in the metabolic pathway. The presence of putative ThuR and RpoE2 binding sites upstream of genes (shown in the right boxes) are indicated by “#” and “σ”, respectively, on the left of genes when identified, and the position of conserved residues are bolded and colored accordingly in boxes. The salt response refers to fold change previously found by RNAseq []. Positive fold changes indicating upregulation (green) and negative ones showing repression (red) in salt containing medium are bolded when above 2.
